ARMS-mediated activation

Organism: Homo sapiens
Source: Reactome R-HSA-170984; GO: MAPK cascade (GO:0000165)

Part of: Prolonged ERK activation events

ARMS (Ankyrin-Rich Membrane Spanning/Kidins 220) is a 220kD tetraspanning adaptor protein which becomes rapidly tyrosine phosphorylated by active Trk receptors. ARMS is another adaptor protein which is involved in the activation of Rap1 and the subsequent prolonged activation of the MAPK cascade.
PMID: 9069267

Steps in order:

1. ARMS:Crk complex binds to active TrkA receptor
Ankyrin-Rich Membrane Spanning protein (ARMS or Kidins220) is a specific target of Trk receptor tyrosine phosphorylation. The ARMS/Kidins220:Crk complex is an upstream component of the C3G-Rap1-MAP kinase cascade and is SH3 dependent.
Reaction: ARMS:Crk [cytosol] + Activated TrkA receptor complex [plasma membrane] -> Active TrkA receptor:ARMS:Crk complex [plasma membrane]
Where:
  ARMS:Crk = complex of KIDINS220, CRK
  Activated TrkA receptor complex = complex of 2 p-5Y-NTRK1, beta-NGF homodimer
  p-5Y-NTRK1: with O4'-phospho-L-tyrosine at 496, O4'-phospho-L-tyrosine at 676, O4'-phospho-L-tyrosine at 680, O4'-phospho-L-tyrosine at 681, O4'-phospho-L-tyrosine at 791
  beta-NGF homodimer = complex of 2 NGF
  Active TrkA receptor:ARMS:Crk complex = complex of ARMS:Crk, Activated TrkA receptor complex
Follows, from another pathway: TrkA receptor autophosphorylates (in TRKA activation by NGF)
Next: step 2

2. ARMS is phosphorylated by active TrkA receptor
Phosphorylation of ARMS by Trk receptor (on tyrosine 1096) enables ARMS to recruit Crk via it's SH2 domain and freeing the SH3 domain. The SH3 domain of Crk is then free to bind C3G for MAP kinase activation.
Reaction: Active TrkA receptor:ARMS:Crk complex [plasma membrane] + ATP [cytosol] -> ADP [cytosol] + Active TrkA receptor:Phospho-ARMS:Crk complex [plasma membrane]
Enzyme or catalyst: Active TrkA receptor:ARMS:Crk complex [plasma membrane], transmembrane receptor protein tyrosine kinase activity (EC 2.7.10.1)
Where:
  Active TrkA receptor:Phospho-ARMS:Crk complex = complex of Phospho-ARMS:Crk, Activated TrkA receptor complex
  Phospho-ARMS:Crk = complex of p-Y1095-KIDINS220, CRK
  p-Y1095-KIDINS220: with O4'-phospho-L-tyrosine at 1095
PMID: 16284401
Next: step 3

3. Crk's SH3 domain engages C3G
Rap guanine nucleotide exchange factor 1 (RAPGEF1, C3G) is a guanine nucleotide exchange factor for Rap1, which is recruited by Crk adaptor proteins (Knudsen et al. 1994; York, 1998).
Reaction: Active TrkA receptor:Phospho-ARMS:Crk complex -> Active TrkA receptor:Phospho-ARMS:Crk:C3G complex
Location: plasma membrane
Where:
  Active TrkA receptor:Phospho-ARMS:Crk:C3G complex = complex of Phospho-ARMS:Crk, Activated TrkA receptor complex
PMID: 16284401
Next: step 4

4. C3G stimulates nucleotide exchange on Rap1
Rap1 is a small G protein, necessary for prolonged ERK activity in PC12 cells. In such cells, NGF triggers a program of neuronal differentiation through the activation of a Rap1:B-RAF:ERK module Rap1 is activated by NGF, but not by epidermal growth factor (EGF), although both growth factors cause transient activation of RAS. Activation of Rap1 by NGF requires internalization of TRKA to intracellular vesicles, mostly endosomes, containing Rap1, B-RAF, MEK and ERKs. Rap1 does not co-localize with RAS. Therefore, the ability of Rap1 to bind RAF-1 without activating it might sequester RAF-1 from RAS. Activation of GEFs that couple to Rap1 as well as RAS might provide a mechanism to limit signals to RAS.
Reaction: GTP + Rap1-GDP -> GDP + Rap1-GTP
Location: cytosol
Enzyme or catalyst: Active TrkA receptor:Phospho-ARMS:Crk:C3G complex [plasma membrane], guanyl-nucleotide exchange factor activity
Where:
  Rap1-GDP = complex of RAP1A, GDP
  Rap1-GTP = complex of GTP, RAP1A
PMID: 16284401
Next: step 5

5. Rap1-GTP complex binds BRAF complex
Rap1 binds to B-RAF; as a consequence, B-RAF is recruited to endosomes. The binding event of Rap1 to B-RAF is thought to be very similar to the binding of RAS to RAF-1. In neuronal cells that express B-Raf, NGF induced activation of Rap1 promotes a sustained activation of ERKs and is required for the induction of electrical excitability and a subset of neuron-specific genes. As regards morphological differentiation (e. g. neurite outgrowth in PC12 cells), things are more complex. The transient activation of ERKs via RAS is not sufficient for neurite outgrowth in the absence of additional signals. On the contrary, constitutive activation of Rap1 is sufficient to trigger neurite outgrowth, but it is not necessary for this response.
Clearly, morphological differentiation of PC12 cells involves the activation of multiple pathways by NGF. Rap1 activates B-Raf, but inhibits RAF-1. Consequently, Rap1 could have two opposing functions: to limit ERK activation in B-RAF-negative cells and to increase ERK activation in B-Raf-positive cells.
Reaction: BRAF complex [cytosol] + Rap1-GTP complex [plasma membrane] -> Rap1-GTP complex:BRAF complex [plasma membrane]
Where:
  BRAF complex = complex of 2 Zn2+, YWHAB, BRAF
  Rap1-GTP complex = complex of Active TrkA receptor:Phospho-ARMS:Crk:C3G complex, Rap1-GTP
  Rap1-GTP complex:BRAF complex = complex of Active TrkA receptor:Phospho-ARMS:Crk:C3G complex, BRAF complex, Rap1-GTP
Next: step 6

6. BRAF in Rap1-GTP complex:BRAF complex autophosphorylates
Rap1 binds to B-RAF; as a consequence, B-RAF is recruited to endosomes. The binding event of Rap1 to B-RAF is thought to be very similar to the binding of RAS to RAF-1. In neuronal cells that express B-Raf, NGF induced activation of Rap1 promotes a sustained activation of ERKs and is required for the induction of electrical excitability and a subset of neuron-specific genes. As regards morphological differentiation (e. g. neurite outgrowth in PC12 cells), things are more complex. The transient activation of ERKs via RAS is not sufficient for neurite outgrowth in the absence of additional signals. On the contrary, constitutive activation of Rap1 is sufficient to trigger neurite outgrowth, but it is not necessary for this response.
Clearly, morphological differentiation of PC12 cells involves the activation of multiple pathways by NGF. Rap1 activates B-Raf, but inhibits RAF-1. Consequently, Rap1 could have two opposing functions: to limit ERK activation in B-RAF-negative cells and to increase ERK activation in B-Raf-positive cells.
Reaction: Rap1-GTP complex:BRAF complex [plasma membrane] + 2 ATP [cytosol] -> 2 ADP [cytosol] + Rap1-GTP complex:p-S,T-BRAF complex [plasma membrane]
Enzyme or catalyst: Rap1-GTP complex:BRAF complex [plasma membrane], protein serine/threonine kinase activity (active unit: BRAF) (EC 2.7.11.-)
Where:
  Rap1-GTP complex:p-S,T-BRAF complex = complex of Active TrkA receptor:Phospho-ARMS:Crk:C3G complex, p-S,T-BRAF complex, Rap1-GTP
  p-S,T-BRAF complex = complex of p-S,T-BRAF, 2 Zn2+, YWHAB
  p-S,T-BRAF: with O-phospho-L-threonine, O-phospho-L-serine

Members (7): BRAF, CRK, KIDINS220, NGF, NTRK1, RAP1A, YWHAB